Organism: Synechococcus elongatus PCC 7942
Source: SynelCyc 26.5

Reaction steps:
1. isopentenyl diphosphate + (2E,6E)-farnesyl diphosphate => geranylgeranyl diphosphate + diphosphate (EC 2.5.1.29)
   enzyme: geranylgeranyl pyrophosphate synthase, encoded by crtE (SYNPCC7942_0776)
2. H+ + geranylgeranyl diphosphate + NADPH => dihydrogeranylgeranyl-PP + NADP+ (EC 1.3.1)
   enzyme: geranylgeranyl reductase, encoded by chlP1 (SYNPCC7942_0385), chlP2 (SYNPCC7942_0508)
3. H+ + dihydrogeranylgeranyl-PP + NADPH => tetrahydrogeranylgeranyl-PP + NADP+ (EC 1.3.1)
   enzyme: geranylgeranyl reductase, encoded by chlP1 (SYNPCC7942_0385), chlP2 (SYNPCC7942_0508)
4. H+ + tetrahydrogeranylgeranyl-PP + NADPH => phytyl diphosphate + NADP+ (EC 1.3.1)
   enzyme: geranylgeranyl reductase, encoded by chlP1 (SYNPCC7942_0385), chlP2 (SYNPCC7942_0508)
5. chorismate => isochorismate (EC 5.4.4.2)
   enzyme: isochorismate synthase, encoded by menF (SYNPCC7942_2188)
6. H+ + isochorismate + 2-oxoglutarate => 2-succinyl-5-enolpyruvyl-6-hydroxy-3-cyclohexene-1-carboxylate + CO2 (EC 2.2.1.9)
   enzyme: 2-succinyl-6-hydroxy-2, 4-cyclohexadiene-1-carboxylic acid synthase/2-oxoglutarate decarboxylase, encoded by menD (SYNPCC7942_1435)
7. 2-succinyl-5-enolpyruvyl-6-hydroxy-3-cyclohexene-1-carboxylate => (1R,6R)-6-hydroxy-2-succinylcyclohexa-2,4-diene-1-carboxylate + pyruvate (EC 4.2.99.20)
   enzyme: 2-succinyl-6-hydroxy-2, 4-cyclohexadiene-1-carboxylic acid synthase/2-oxoglutarate decarboxylase, encoded by menD (SYNPCC7942_1435)
8. (1R,6R)-6-hydroxy-2-succinylcyclohexa-2,4-diene-1-carboxylate => 2-succinylbenzoate + H2O (EC 4.2.1.113)
   enzyme: O-succinylbenzoate-CoA synthase-like, encoded by menC (SYNPCC7942_1020)
9. ATP + 2-succinylbenzoate + coenzyme A => 4-(2'-carboxyphenyl)-4-oxobutyryl-CoA + AMP + diphosphate (EC 6.2.1.26)
   enzyme: O-succinylbenzoic acid-CoA ligase, encoded by menE (SYNPCC7942_1021)
10. H+ + 4-(2'-carboxyphenyl)-4-oxobutyryl-CoA => 1,4-dihydroxy-2-naphthoyl-CoA + H2O (EC 4.1.3.36)
   enzyme: naphthoate synthase, encoded by SYNPCC7942_0597
11. 1,4-dihydroxy-2-naphthoyl-CoA + H2O => H+ + 1,4-dihydroxy-2-naphthoate + coenzyme A (EC 3.1.2.28)
   enzyme: 1,4-dihydroxy-2-naphthoyl-CoA thioesterase, encoded by SYNPCC7942_1744; evidence: computational, PMID 15189570
12. 1,4-dihydroxy-2-naphthoate + an oxidized electron carrier => 1,4-dioxo-2-naphthoate + a reduced two electron carrier
   no enzyme is linked to this step in the database
13. 1,4-dioxo-2-naphthoate + phytyl diphosphate + H+ => demethylphylloquinone + diphosphate + CO2 (EC 2.5.1.130)
   enzyme: 1,4-dihydroxy-2-naphthoate phytyltransferase, encoded by menA (SYNPCC7942_1366); located in inner membrane
14. demethylphylloquinone + NADPH + H+ => demethylphylloquinol + NADP+ (EC 1.6.5)
   enzyme: demethylphylloquinone dehydrogenase, encoded by ndbB (SYNPCC7942_2508)
15. S-adenosyl-L-methionine + demethylphylloquinol => phylloquinol + S-adenosyl-L-homocysteine + H+ (EC 2.1.1.163)
   enzyme: 2-phytyl-1,4-naphthoquinone methyltransferase, encoded by menG (SYNPCC7942_1099); evidence: computational, PMID 15189570

Genes (12): crtE, chlP1, chlP2, menF, menD, menC, menE, SYNPCC7942_0597, SYNPCC7942_1744, menA, ndbB, menG

Pathway name: superpathway of phylloquinol biosynthesis

Identifier: PWY-5863
Synonyms: superpathway of phylloquinone biosynthesis
Pathway class: Phylloquinol Biosynthesis
Sub-pathways: geranylgeranyl diphosphate biosynthesis; phytyl diphosphate biosynthesis; 1,4-dihydroxy-2-naphthoate biosynthesis; phylloquinol biosynthesis
Linked pathways: (2E,6E)-farnesyl diphosphate -> trans, trans-farnesyl diphosphate biosynthesis; chorismate -> chorismate biosynthesis I
